Tricarboxylic acid cycle in Staphylococcus saprophyticus subsp. saprophyticus (strain ATCC 15305 / DSM 20229 / NCIMB 8711 / NCTC 7292 / S-41)

Class: Carbohydrate metabolism

Sub-pathway: (S)-malate from fumarate
Step 1 of 1: Fumarate hydratase class II, gene fumC (SSP0944), UniProt Q49YP8, EC 4.2.1.2
  (S)-malate = fumarate + H2O [RHEA:12460]
  Location: Cytoplasm
  Function: Involved in the TCA cycle. Catalyzes the stereospecific interconversion of fumarate to L-malate.
  Evidence for the pathway: by sequence model

Sub-pathway: succinate from succinyl-CoA (ligase route)
Step 1 of 1: Succinate--CoA ligase [ADP-forming] subunit beta, gene sucC (SSP1521), UniProt Q49X32, EC 6.2.1.5
  succinyl-CoA + ADP + phosphate => succinate + ATP + CoA [RHEA:17661]
  succinyl-CoA + GDP + phosphate => GTP + succinate + CoA [RHEA:22120]
  Cofactors: Mg(2+)
  Function: Succinyl-CoA synthetase functions in the citric acid cycle (TCA), coupling the hydrolysis of succinyl-CoA to the synthesis of either ATP or GTP and thus represents the only step of substrate-level phosphorylation in the TCA. The beta subunit provides nucleotide specificity of the enzyme and binds the substrate succinate, while the binding sites for coenzyme A and phosphate are found in the alpha subunit.
  Evidence for the pathway: by sequence model
